Automatic matches of the figure's words to Homo sapiens gene names (unchecked): TAM, CYP2D6, CCND1, MYC, CYP3A4, CYP3A5, FUS, CDK6, CDK4
Automatic matches of the figure's words to Mus musculus gene names (unchecked): tm, Ccnd1, Myc, Fus, Cdk6, Cdk4

Caption: The interaction between tumor microenvironment components, including stromal cells, and tumor cells leads to enhanced cell growth, proliferation, angiogenesis and invasion. Breast cancer epithelial cells increase tumor cell proliferation and invasion while inhibiting apoptosis through either of these following pathways: (1) classical pathway in which estrogen binds to its receptor, ER, or (2) non-classical pathway that involves post-translational modifications of ER by activation kinases, and transcription factors. Anti-cancer agents including tamoxifen (TAM), whose metabolites, 4-OH TAM and endoxifen, have higher affinity for ER when compared with TAM, exert their effects by modulating signaling pathways that regulate tumor cells.Note: Data adapted from Russell and Barone et al.
Paper: Personalized medicine in breast cancer: pharmacogenomics approaches. Shabnam Jeibouei, et al. Pharmgenomics Pers Med. 2019;12:59-73. PMC6549747, F2
Pathway figure: Interaction between tumor microenvironment components, including stromal cells, and tumor cells leads to enhanced cell growth, proliferation, angiogenesis and invasion
